mt-Ts2 (MGI:MGI:102474)
Organism: Mus musculus
Type: Gene Ontology causal activity model

Annotated activities:
- mt-Ts2 acts causally upstream of or within translational elongation [author statement supported by traceable reference: PMID 7332926]
- mt-Ts2 has triplet codon-amino acid adaptor activity [sequence similarity: PMID 7332926]
Other statements:
- mt-Ts2 (located in mitochondrion) [author statement supported by traceable reference: PMID 7332926]